Reaction: ubiquinol-9 (MNXM1094084) + fumarate (MNXM737340) = ubiquinone-9 (MNXM1363635) + succinate (MNXM25)
Mass and charge balanced.
Compounds:
- ubiquinol-9 (MNXM1094084; chebi:84424), C54H84O4, charge 0, SMILES COC1=C(O)C(C)=C(C/C=C(\C)CC/C=C(\C)CC/C=C(\C)CC/C=C(\C)CC/C=C(\C)CC/C=C(\C)CC/C=C(\C)CC/C=C(\C)CCC=C(C)C)C(O)=C1OC
- fumarate (MNXM737340; chebi:29806), C4H2O4, charge -2, SMILES O=C([O-])/C=C/C(=O)[O-]
- ubiquinone-9 (MNXM1363635; chebi:18160), C54H82O4, charge 0, SMILES COC1=C(OC)C(=O)C(C/C=C(\C)CC/C=C(\C)CC/C=C(\C)CC/C=C(\C)CC/C=C(\C)CC/C=C(\C)CC/C=C(\C)CC/C=C(\C)CCC=C(C)C)=C(C)C1=O
- succinate (MNXM25; chebi:30031), C4H4O4, charge -2, SMILES O=C([O-])CCC(=O)[O-]

The same reaction in each source database:
- BiGG: Succinate + Ubiquinone-9 = Fumarate + Ubiquinol-9
- ModelSEED: Succinate + Ubiquinone-9 = Fumarate + ubiquinol(9)

Names: Succinate-Q oxidoreductase Complex II; fumarate reductase complex (i.e. FRD, involved in anaerobic respiration, repressed in aerobic respiration); SUCCINATE-DEHYDROGENASE-UBIQUINONE-RXN.c.metaexp.CPD-9957_UBIQUINONE-9; Succinic dehydrogenase; complex II; menaquinol: fumarate oxidoreductase; succinate dehydrogenase (ubiquinone); succinate dehydrogenase complex (i. e. SDH, involved in aerobic respiration, repressed in anaerobic respiration); succinate:ubiquinone oxidoreductase; succinic dehydrogenase; SUCCINATE-DEHYDROGENASE-UBIQUINONE-RXN.m.metaexp.CPD-9957_UBIQUINONE-9; SUCCINATE-DEHYDROGENASE-UBIQUINONE-RXN.p.metaexp.CPD-9957_UBIQUINONE-9; SUCCINATE-DEHYDROGENASE-UBIQUINONE-RXN.w.plantexp.CPD-9957_UBIQUINONE-9; succinate dehydrogenase
EC numbers: 1.3.5.1 (succinate dehydrogenase)
Source identifiers: BiGG SDH_m, ModelSEED rxn37562, ModelSEED rxn37564, ModelSEED rxn37567, ModelSEED rxn37643
MetaNetX MNXR162633
